gabrb3 (ZFIN:ZDB-GENE-101102-2)
Organism: Danio rerio
Type: Gene Ontology causal activity model

Other statements:
- gabrb3 (located in membrane) [PMID 25302733]